EC 2.7.1.23: NAD+ kinase (BRENDA) (part 3 of 6)
Reaction: ATP + NAD+ = ADP + NADP+

Inhibitors (-) (continued):
- NAD+ (inhibits exchange reaction between ADP and ATP); Azotobacter vinelandii [Orringer 1971]
- NADH; Strongylocentrotus purpuratus, Pisum sativum, Escherichia coli, Salmonella enterica, Corynebacterium glutamicum, Corynebacterium glutamicum subsp. lactofermentum [Blomquist 1980, Blomquist 1973, Muto 1983, Kawai 2008a, Lindner 2010, Shi 2012a]
- NADH (0.01 mM, 61% inhibition); Escherichia coli [Kawai 2001]
- NADH (0.1 mM, 20% inhibition); Azotobacter vinelandii [Chung 1967]
- NADH (0.4 mM, 43% residual activity); Mycobacterium tuberculosis [Raffaelli 2004]
- NADH (34% residual activity at 0.5 mM NADH); Homo sapiens [Ohashi 2012]
- NADH (40% residual activity at 0.5 mM); Homo sapiens [Ohashi 2011]
- NADH (allosterically inhibited); Salmonella enterica [Grose 2006]
- NADH (may become inhibitory at very high concentrations (mM)); Homo sapiens [Pollak 2007]
- NADP; Listeria monocytogenes [Poncet-Montange 2007]
- NADP+; Corynebacterium glutamicum, Corynebacterium glutamicum subsp. lactofermentum [Lindner 2010, Shi 2012a]
- NADP+ (0.05 mM, 75% inhibition); Bacillus subtilis [Garavaglia 2003]
- NADP+ (0.1 mM, 21% inhibition); Escherichia coli [Kawai 2001]
- NADP+ (0.1 mM, 38% residual activity); Sphingomonas sp. [Ochiai 2004]
- NADP+ (0.1-0.2 mM, marked inhibition); Bacillus licheniformis [Zerez 1986]
- NADP+ (0.3 mM, complete inhibition); Methanocaldococcus jannaschii [Kawai 2005]
- NADP+ (0.4 mM, 22% residual activity); Mycobacterium tuberculosis [Raffaelli 2004]
- NADP+ (58% residual activity at 0.5 mM NADP+); Homo sapiens [Ohashi 2012]
- NADPH; Strongylocentrotus purpuratus, Pisum sativum, Escherichia coli, Homo sapiens, Salmonella enterica, Corynebacterium glutamicum, Corynebacterium glutamicum subsp. lactofermentum [Blomquist 1980, Blomquist 1973, Muto 1983, Kawai 2008a, Shi 2012a]
- NADPH (0.01 mM, 76% inhibition); Escherichia coli [Kawai 2001]
- NADPH (0.1 mM, 67% residual activity); Sphingomonas sp. [Ochiai 2004]
- NADPH (0.3 mM, 18% inhibition); Methanocaldococcus jannaschii [Kawai 2005]
- NADPH (0.4 mM, 50% residual activity); Mycobacterium tuberculosis [Raffaelli 2004]
- NADPH (17% residual activity at 0.5 mM NADPH); Homo sapiens [Ohashi 2012]
- NADPH (66% residual activity at 0.5 mM); Homo sapiens [Ohashi 2011]
- NADPH (allosterically inhibited); Salmonella enterica [Grose 2006]
- NEM 1 mM, 92% inhibition of the 63000 Da isoform, 34% inhibition of the 410000 Da isoform; Avena sativa [Gallais 2001]
- Ni2+ (ATP-dependent activity is reduced to 60% or 7% in the presence of 5 or 20 mM Ni2+); Corynebacterium glutamicum [Lindner 2010]
- nicotinamide guanine dinucleotide (1 mM, 23% inhibition); Homo sapiens [Lerner 2001]
- nicotinamide hypoxanthine dinucleotide (1 mM, 24% inhibition); Homo sapiens [Lerner 2001]
- nicotinamide mononucleotide (2 mM, 15% inhibition); Azotobacter vinelandii [Chung 1967]
- nicotinic acid adenine dinucleotide phosphate (1 mM, 37% inhibition); Homo sapiens [Lerner 2001]
- PCMB (0.01 mM, 79% inhibition, NAD+ and ATP protect from inactivation); Azotobacter vinelandii [Chung 1967]
- PCMB (0.02 mM, 35% inhibition); Bacillus licheniformis [Zerez 1986]
- PCMB (0.25 mM, 67% inhibition); Escherichia coli [Kawai 2001]
- PCMB (0.5 mM, 74% inhibition of isoenzyme 1, 23% inhibition of isoenzyme 2); Euglena gracilis [Stephan 2000a]
- phosphoenolpyruvate (3.5 mM, 20% inhibition); Strongylocentrotus purpuratus [Blomquist 1973]
- pyruvate (3.5 mM, 10% inhibition); Strongylocentrotus purpuratus [Blomquist 1973]
- R24571 1 mM, 46% inhibition of the 410000 Da isoform, 89% inhibition of the 63000 da isoform; Avena sativa [Gallais 2001]
- rubrofusarin B (phytotoxin from Guanomyces polythrix, 50% inhibition at 0.0133 mM); Pisum sativum [Mata 2003]
- shRNA (shRNA1-NADK exhibits a notably higher efficiency compared with a shRNA2-NADK construct. About 70% decrease of both NADK expression, activity, and the NADPH concentration, accompanied by increased sensitivity toward H2O2); Homo sapiens [Pollak 2007]
- Trifluoperazine; Pisum sativum [Muto 1983]
- Trifluoperazine (calmodulin-dependent isoform, 50% inhibition at 0.057 mM, isoforms NADK1, NADK2, no effect); Arabidopsis thaliana [Turner 2004]
- Trifluoperazine (inhibits stimulation by calmodulin); Homo sapiens [Williams 1985]
- Trifluoperazine 2 mM, 8% inhibition of the 410000 da isoform, 83% inhibition of the 63000 Da isoform; Avena sativa [Gallais 2001]
- W-7; Pisum sativum [Muto 1983]

Ki:
- 0.0001 mM for 2-[(5'-azido-5'-deoxyadenosine)-8-thio]-N-(3,4-dichlorophenethyl)acetamide (pH 7.4, 30°C); Listeria monocytogenes serotype 1/2a [Paoletti 2016]
- 0.00025 mM for 2-(adenosine-8-thio)-N-[(5-chloro-3-indoyl)ethyl]acetamide (pH 7.4, 30°C); Listeria monocytogenes serotype 1/2a [Paoletti 2016]
- 0.0003 mM for 2-[(5'-azido-5'-deoxyadenosine)-8-thio]-N-[(5-chloro-3-indoyl)ethyl]acetamide (pH 7.4, 30°C); Listeria monocytogenes serotype 1/2a [Paoletti 2016]
- 0.0004 mM for 2-[(5'-azido-5'-deoxyadenosine)-8-thio]-N-[3-(1-methylindolyl)ethyl]acetamide (pH 7.4, 30°C); Listeria monocytogenes serotype 1/2a [Paoletti 2016]
- 0.0005 mM for 2-[(5'-azido-5'-deoxyadenosine)-8-thio]-N-(4-bromophenethyl)acetamide (pH 7.4, 30°C); Listeria monocytogenes serotype 1/2a [Paoletti 2016]
- 0.0005 mM for 2-[(5'-azido-5'-deoxyadenosine)-8-thio]-N-(4-chlorophenethyl)acetamide (pH 7.4, 30°C); Listeria monocytogenes serotype 1/2a [Paoletti 2016]
- 0.0005 mM for 2-[(5'-azido-5'-deoxyadenosine)-8-thio]-N-[(3-indoyl)ethyl]acetamide (pH 7.4, 30°C); Listeria monocytogenes serotype 1/2a [Paoletti 2016]
- 0.00075 mM for 2-[(5'-azido-5'-deoxyadenosine)-8-thio]-N-(3-chlorophenethyl)acetamide (pH 7.4, 30°C); Listeria monocytogenes serotype 1/2a [Paoletti 2016]
- 0.001 mM for 2-[(5'-azido-5'-deoxyadenosine)-8-thio]-N-(3-bromophenethyl)acetamide (pH 7.4, 30°C); Listeria monocytogenes serotype 1/2a [Paoletti 2016]
- 0.002 mM for 2-(adenosine-8-thio)-N-(3-bromophenethyl)acetamide (pH 7.4, 30°C); Listeria monocytogenes serotype 1/2a [Paoletti 2016]
- 0.002 mM for 2-(adenosine-8-thio)-N-[(3-indoyl)ethyl]acetamide (pH 7.4, 30°C); Listeria monocytogenes serotype 1/2a [Paoletti 2016]
- 0.002 mM for 2-[(5'-amino-5'-deoxyadenosine)-8-thio]-N-(3,4-dichlorophenethyl)acetamide (pH 7.4, 30°C); Listeria monocytogenes serotype 1/2a [Paoletti 2016]
- 0.005 mM for 2-[(5'-azido-5'-deoxyadenosine)-8-thio]-N-(2-naphthylethyl)acetamide (pH 7.4, 30°C); Listeria monocytogenes serotype 1/2a [Paoletti 2016]
- 0.005 mM for 2-[(5'-azido-5'-deoxyadenosine)-8-thio]-N-[(5-methoxy-3-indoyl)ethyl]acetamide (pH 7.4, 30°C); Listeria monocytogenes serotype 1/2a [Paoletti 2016]
- 0.005 mM for 2-[(5'-azido-5'-deoxyadenosine)-8-thio]-N-phenethylacetamide (pH 7.4, 30°C); Listeria monocytogenes serotype 1/2a [Paoletti 2016]
- 0.006 mM for 2-[(5'-azido-5'-deoxyadenosine)-8-thio]-N-(3-ethynylphenethyl)acetamide (pH 7.4, 30°C); Listeria monocytogenes serotype 1/2a [Paoletti 2016]
- 0.0065 mM for 2-[(5'-azido-5'-deoxyadenosine)-8-thio]-N-(3-trifluoromethylphenethyl)acetamide (pH 7.4, 30°C); Listeria monocytogenes serotype 1/2a [Paoletti 2016]
- 0.0075 mM for 2-[(5'-azido-5'-deoxyadenosine)-8-thio]-N-[(4-trifluoromethyl)phenethyl]acetamide (pH 7.4, 30°C); Listeria monocytogenes serotype 1/2a [Paoletti 2016]
- 0.01 mM for 2-(adenosine-8-thio)-N-[(4-trifluoromethyl)phenethyl]acetamide (pH 7.4, 30°C); Listeria monocytogenes serotype 1/2a [Paoletti 2016]
- 0.01 mM for W-7 (pH 8); Pisum sativum [Muto 1983]
- 0.013 mM for NADPH; Strongylocentrotus purpuratus [Blomquist 1980]
- 0.013 mM for NADPH (pH 6.5, 30°C); Strongylocentrotus purpuratus [Blomquist 1973]
- 0.02 mM for 2-[(5'-azido-5'-deoxyadenosine)-8-thio]-N-(3-chlorophenethyl)acetamide (pH 7.4, 30°C); Homo sapiens [Paoletti 2016]
- 0.02 mM for di-(5'-thioadenosine); Listeria monocytogenes [Poncet-Montange 2007]
- 0.022 mM for 2-(adenosine-8-thio)-N-(3,4-dichlorophenethyl)acetamide (pH 7.4, 30°C); Listeria monocytogenes serotype 1/2a [Paoletti 2016]
- 0.023 mM for 2-[(5'-azido-5'-deoxyadenosine)-8-thio]-N-(2-benzimidazolylethyl)acetamide (pH 7.4, 30°C); Listeria monocytogenes serotype 1/2a [Paoletti 2016]
- 0.025 mM for 2-([6-amino-9-[(2R,3R,4S,5R)-5-(aminomethyl)-3,4-dihydroxytetrahydrofuran-2-yl]-9H-purin-8-yl]sulfanyl)-N-[[(2R,3S,4R,5R)-5-(6-amino-9H-purin-9-yl)-3,4-dihydroxytetrahydrofuran-2-yl]methyl]acetamide (in 50 mM Tris-HCl, pH 7.4, 10 mM MgCl2, at 30°C); Listeria monocytogenes [Gelin 2012]
- 0.025 mM for 2-[(5'-azido-5'-deoxyadenosine)-8-thio]-N-(3-bromobenzyl)acetamide (pH 7.4, 30°C); Listeria monocytogenes serotype 1/2a [Paoletti 2016]
- 0.03 mM for 2-(adenosine-8-thio)-N-(3-chlorophenethyl)acetamide (pH 7.4, 30°C); Listeria monocytogenes serotype 1/2a [Paoletti 2016]
- 0.03 mM for 2-(adenosine-8-thio)-N-(4-bromophenethyl)acetamide (pH 7.4, 30°C); Listeria monocytogenes serotype 1/2a [Paoletti 2016]
- 0.03 mM for 2-[(5'-azido-5'-deoxyadenosine)-8-thio]-N-propargylacetamide (pH 7.4, 30°C); Listeria monocytogenes serotype 1/2a [Paoletti 2016]
- 0.03 mM for NADH; Strongylocentrotus purpuratus [Blomquist 1980]
- 0.03 mM for NADH (pH 6.5, 30°C); Strongylocentrotus purpuratus [Blomquist 1973]
- 0.0335 mM for 2-(adenosine-8-thio)-N-(3-bromophenethyl)acetamide (pH 7.4, 30°C); Homo sapiens [Paoletti 2016]
- 0.04 mM for 2-(adenosine-8-thio)-N-(4-chlorophenethyl)acetamide (pH 7.4, 30°C); Listeria monocytogenes serotype 1/2a [Paoletti 2016]
- 0.04 mM for 2-(adenosine-8-thio)-N-[(5-methoxy-3-indoyl)ethyl]acetamide (pH 7.4, 30°C); Listeria monocytogenes serotype 1/2a [Paoletti 2016]
- 0.04 mM for NADP; Listeria monocytogenes [Poncet-Montange 2007]
- 0.05 mM for 2-[(5'-amino-5'-deoxyadenosine)-8-thio]-N-(3-bromophenethyl)propanamide (pH 7.4, 30°C); Listeria monocytogenes serotype 1/2a [Paoletti 2016]
- 0.055 mM for 2-[(5'-amino-5'-deoxyadenosine)-8-thio]-N-(4-bromophenethyl)acetamide (pH 7.4, 30°C); Listeria monocytogenes serotype 1/2a [Paoletti 2016]
- 0.055 mM for 2-[(5'-azido-5'-deoxyadenosine)-8-thio]-N-(3-bromobenzyl)acetamide (pH 7.4, 30°C); Homo sapiens [Paoletti 2016]
- 0.055 mM for 2-[(5'-azido-5'-deoxyadenosine)-8-thio]-N-phenethylpropanamide (pH 7.4, 30°C); Listeria monocytogenes serotype 1/2a [Paoletti 2016]
- 0.065 mM for 2-[(5'-azido-5'-deoxyadenosine)-8-thio]-N-[(5-chloro-3-indoyl)ethyl]acetamide (pH 7.4, 30°C); Homo sapiens [Paoletti 2016]
- 0.08 mM for 2-[(5'-amino-5'-deoxyadenosine)-8-thio]-N-(3-bromophenethyl)propanamide (pH 7.4, 30°C); Homo sapiens [Paoletti 2016]
- 0.08 mM for 2-[(5'-azido-5'-deoxyadenosine)-8-thio]-N-(4-bromophenethyl)acetamide (pH 7.4, 30°C); Homo sapiens [Paoletti 2016]
- 0.11 mM for NADH (in 100 mM HEPES, pH 7.3, containing 20 mM MgCl2, at 30°C); Corynebacterium glutamicum [Lindner 2010]
- 0.13 mM for 2-[(5'-amino-5'-deoxyadenosine)-8-thio]-N-(3,4-dichlorophenethyl)acetamide (pH 7.4, 30°C); Homo sapiens [Paoletti 2016]
- 0.13 mM for 2-[(5'-amino-5'-deoxyadenosine)-8-thio]-N-(4-bromophenethyl)acetamide (pH 7.4, 30°C); Homo sapiens [Paoletti 2016]
- 0.13 mM for NADP+ (pH 6.8); Bacillus licheniformis [Zerez 1986]
- 0.14 mM for 2-(adenosine-8-thio)-N-phenethylacetamide (pH 7.4, 30°C); Listeria monocytogenes serotype 1/2a [Paoletti 2016]
- 0.14 mM for 2-[(5'-azido-5'-deoxyadenosine)-8-thio]-N-(2-naphthylethyl)acetamide (pH 7.4, 30°C); Homo sapiens [Paoletti 2016]
- 0.14 mM for 2-[(5'-azido-5'-deoxyadenosine)-8-thio]-N-(3,4-dichlorophenethyl)acetamide (pH 7.4, 30°C); Homo sapiens [Paoletti 2016]
- 0.14 mM for 2-[(5'-azido-5'-deoxyadenosine)-8-thio]-N-[(3-indoyl)ethyl]acetamide (pH 7.4, 30°C); Homo sapiens [Paoletti 2016]
- 0.14 mM for 2-[(5'-azido-5'-deoxyadenosine)-8-thio]-N-propargylacetamide (pH 7.4, 30°C); Homo sapiens [Paoletti 2016]
- 0.15 mM for 2-[(5'-azido-5'-deoxyadenosine)-8-thio]-N-phenethylpropanamide (pH 7.4, 30°C); Homo sapiens [Paoletti 2016]
- 0.16 mM for 2-[(5'-azido-5'-deoxyadenosine)-8-thio]-N-[(5-methoxy-3-indoyl)ethyl]acetamide (pH 7.4, 30°C); Homo sapiens [Paoletti 2016]
- 0.16 mM for NADPH (pH 8); Pisum sativum [Muto 1983]
- 0.17 mM for NADPH (at pH 8.0 and 30°C); Corynebacterium glutamicum [Shi 2012a]
- 0.2 mM for 2-(adenosine-8-thio)-N-(3-chlorophenethyl)acetamide (pH 7.4, 30°C); Homo sapiens [Paoletti 2016]
- 0.21 mM for 2-[(5'-azido-5'-deoxyadenosine)-8-thio]-N-(4-chlorophenethyl)acetamide (pH 7.4, 30°C); Homo sapiens [Paoletti 2016]
- 0.21 mM for NADP+ (at pH 8.0 and 30°C); Corynebacterium glutamicum [Shi 2012a]
- 0.22 mM for 2-[(5'-azido-5'-deoxyadenosine)-8-thio]-N-(2-chloro-5-pyridyl)acetamide (pH 7.4, 30°C); Homo sapiens [Paoletti 2016]
- 0.22 mM for NADPH (at pH 7.5 and 30°C); Corynebacterium glutamicum subsp. lactofermentum [Shi 2012a]
- 0.23 mM for 2-[(5'-azido-5'-deoxyadenosine)-8-thio]-N-[(4-trifluoromethyl)phenethyl]acetamide (pH 7.4, 30°C); Homo sapiens [Paoletti 2016]
- 0.24 mM for NADH (at pH 8.0 and 30°C); Corynebacterium glutamicum [Shi 2012a]
- 0.25 mM for 2-(adenosine-8-thio)-N-(4-bromophenethyl)acetamide (pH 7.4, 30°C); Homo sapiens [Paoletti 2016]
- 0.3 mM for 2-[(5'-azido-5'-deoxyadenosine)-8-thio]-N-(3-trifluoromethylphenethyl)acetamide (pH 7.4, 30°C); Homo sapiens [Paoletti 2016]
- 0.33 mM for 2-[(5'-azido-5'-deoxyadenosine)-8-thio]-N-(3-bromophenethyl)acetamide (pH 7.4, 30°C); Homo sapiens [Paoletti 2016]
- 0.335 mM for 2-(adenosine-8-thio)-N-(3-bromophenethyl)acetamide (pH 7.4, 30°C); Homo sapiens [Paoletti 2016]
- 0.34 mM for NADP+ (in 100 mM HEPES, pH 7.3, containing 20 mM MgCl2, at 30°C); Corynebacterium glutamicum [Lindner 2010]
- 0.35 mM for 2-[(5'-azido-5'-deoxyadenosine)-8-thio]-N-[3-(1-methylindolyl)ethyl]acetamide (pH 7.4, 30°C); Homo sapiens [Paoletti 2016]
- 0.35 mM for 2-[(5'-azido-5'-deoxyadenosine)-8-thio]-N-phenethylacetamide (pH 7.4, 30°C); Homo sapiens [Paoletti 2016]
- 0.425 mM for 2-(adenosine-8-thio)-N-(3,4-dichlorophenethyl)acetamide (pH 7.4, 30°C); Homo sapiens [Paoletti 2016]
- 0.43 mM for NADP+ (at pH 7.5 and 30°C); Corynebacterium glutamicum subsp. lactofermentum [Shi 2012a]
- 0.525 mM for 2-[(5'-azido-5'-deoxyadenosine)-8-thio]-N-(2-benzimidazolylethyl)acetamide (pH 7.4, 30°C); Homo sapiens [Paoletti 2016]
- 0.62 mM for NADH (at pH 7.5 and 30°C); Corynebacterium glutamicum subsp. lactofermentum [Shi 2012a]
- 0.775 mM for 2-(adenosine-8-thio)-N-[(5-chloro-3-indoyl)ethyl]acetamide (pH 7.4, 30°C); Homo sapiens [Paoletti 2016]
- 1.02 mM for NADH (pH 8); Pisum sativum [Muto 1983]
- 2.8 mM for Trifluoperazine (pH 8); Pisum sativum [Muto 1983]
- 3.6 mM for 5'-thioacetyladenosine; Listeria monocytogenes [Poncet-Montange 2007]

KM:
- allosteric enzyme, Hill coefficient for ATP 1.5, for polyphosphate 1.4; Mycobacterium tuberculosis [Raffaelli 2004]
- 0.022 mM for NAD+ (pH and temperature not specified in the publication); Homo sapiens [Li 2018]
- 0.032 mM for ATP (isoenzyme 1); Euglena gracilis [Stephan 2000a]
- 0.042 mM for NADH (pH and temperature not specified in the publication); Arabidopsis thaliana [Li 2018]
- 0.05 mM for NADH (in 100 mM Tris-HCl (pH 7.5), at 37°C); Entamoeba histolytica [Jeelani 2013]
- 0.062 mM for ATP (pH and temperature not specified in the publication); Arabidopsis thaliana [Li 2018]
- 0.08 mM for ATP (ATP in form of MgATP2-); Solanum pimpinellifolium [Delumeau 1998b]
- 0.08 mM for ATP (pH 7.5, 30°C); Solanum pimpinellifolium [Delumeau 1998b]
- 0.11 mM for NAD+ (pH 8); Pisum sativum [Muto 1983]
- 0.16 mM for ATP (pH 7.0, 37°C, mutant G183R); Micrococcus flavus [Mori 2005b]
- 0.17 mM for ATP (30°C, pH 8.0); Saccharomyces cerevisiae [Shi 2005]
- 0.17 mM for ATP (ATP in form of MgATP2-); Arabidopsis thaliana [Turner 2004]
- 0.17 mM for ATP (calmodulin-dependent isoform, pH 7.9, 25°C); Arabidopsis thaliana [Turner 2004]
- 0.17 mM for ATP (pH 7.9, 25°C); Arabidopsis thaliana [Turner 2004]
- 0.18 mM for ATP (ATP in form of MgATP2-); Pisum sativum [Muto 1983]
- 0.18 mM for ATP (pH 8); Pisum sativum [Muto 1983]
- 0.18 mM for NADP+; Methanocaldococcus jannaschii [Kawai 2008a]
- 0.2 mM for ATP (pH 7.0, 37°C, mutant R175G); Escherichia coli [Mori 2005b]
- 0.2 mM for GTP (GTP in form of MgGTP2-); Euglena gracilis [Stephan 2000a]
- 0.2 mM for GTP (isoenzyme 2); Euglena gracilis [Stephan 2000a]
- 0.2 mM for NAD+ (calmodulin-dependent isoform, pH 7.9, 25°C); Arabidopsis thaliana [Turner 2004]
- 0.2 mM for NAD+ (pH 7.5, 30°C); Solanum pimpinellifolium [Delumeau 1998b]
- 0.2 mM for NAD+ (pH 7.9, 25°C); Arabidopsis thaliana [Turner 2004]
- 0.21 mM for poly(P)4 (pH 7.0, 37°C, mutant G183R); Micrococcus flavus [Mori 2005b]
- 0.212 mM for NAD+ (pH and temperature not specified in the publication); Strongylocentrotus purpuratus [Li 2018]
- 0.22 mM for NAD+ (in 100 mM Tris-HCl (pH 8.0), at 37°C); Homo sapiens [Ohashi 2012]
- 0.23 mM for ATP (pH 7.0, 37°C, wild-type); Escherichia coli, Micrococcus flavus [Mori 2005b]
- 0.24 mM for ATP (pH 8); Pisum sativum [Muto 1983]
- 0.26 mM for NAD+ (isoenzyme 1); Euglena gracilis [Stephan 2000a]
- 0.26 mM for NAD+ (pH 7.0, 37°C, cosubstrate poly(P)4, wild-type); Micrococcus flavus [Mori 2005b]
- 0.263 mM for ATP (pH and temperature not specified in the publication); Strongylocentrotus purpuratus [Li 2018]
- 0.3 mM for NAD+ (cosubstrate polyP27, pH 6.8, 70°C); Pyrococcus horikoshii [Sakuraba 2005]
- 0.3 mM for NADPH; Methanocaldococcus jannaschii [Kawai 2008a]
- 0.33 mM for poly(P)4 (pH 7.0, 37°C, wild-type); Micrococcus flavus [Mori 2005b]
- 0.35 mM for ATP (85°C, pH 8.5, 20 mM Mg2+); Methanocaldococcus jannaschii [Kawai 2005]
- 0.397 mM for ATP (pH and temperature not specified in the publication); Strongylocentrotus purpuratus [Li 2018]
- 0.4 mM for ATP (pH and temperature not specified in the publication); Pyrococcus horikoshii [Li 2018]
- 0.4 mM for ATP (with NADH as cosubstrate, in 100 mM Tris-HCl (pH 7.5), at 37°C); Entamoeba histolytica [Jeelani 2013]
- 0.4 mM for NAD+ (37°C); Azotobacter vinelandii [Chung 1967]
- 0.4 mM for NAD+ (cosubstrate ATP, pH 6.8, 70°C); Pyrococcus horikoshii [Sakuraba 2005]
- 0.42 mM for UTP (pH 8); Pisum sativum [Muto 1983]
- 0.43 mM for ATP (pH and temperature not specified in the publication); Sphingomonas sp. [Li 2018]
- 0.43 mM for fructose-1,6-bisphosphate; Methanocaldococcus jannaschii [Kawai 2008a]
- 0.43 mM for NAD+ (30°C, pH 8.0); Sphingomonas sp. [Ochiai 2004]
- 0.43 mM for NAD+ (isoform NADK2, pH 7.9, 25°C); Arabidopsis thaliana [Turner 2004]
- 0.43 mM for NAD+ (pH 7.9, 25°C); Arabidopsis thaliana [Turner 2004]
- 0.43 mM for NAD+ (pH and temperature not specified in the publication); Arabidopsis thaliana [Li 2018]
- 0.49 mM for ATP (in 100 mM HEPES, pH 7.3, containing 20 mM MgCl2, at 30°C); Corynebacterium glutamicum [Lindner 2010]
- 0.52 mM for NAD+ (isoform NADK1, pH 7.9, 25°C); Arabidopsis thaliana [Turner 2004]
- 0.52 mM for NAD+ (pH 7.9, 25°C); Arabidopsis thaliana [Turner 2004]
- 0.52 mM for NAD+ (pH and temperature not specified in the publication); Arabidopsis thaliana [Li 2018]
- 0.53 mM for NAD+ (pH 7.0, 37°C, cosubstrate ATP, wild-type); Micrococcus flavus [Mori 2005b]
- 0.54 mM for NAD+ (30°C); Homo sapiens [Lerner 2001]
- 0.54 mM for NAD+ (pH and temperature not specified in the publication); Homo sapiens, Strongylocentrotus purpuratus [Li 2018]
- 0.59 mM for CTP (pH 8); Pisum sativum [Muto 1983]
- 0.6 mM for NAD+; Homo sapiens [Williams 1985]
- 0.64 mM for ATP (wild-type enzyme, pH and temperature not specified in the publication); Staphylococcus aureus [Prasad 2017]
- 0.66 mM for ATP (recombinant enzyme, pH and temperature not specified in the publication); Staphylococcus aureus [Prasad 2017]
- 0.67 mM for NAD+ (in the presence of ATP, in 100 mM HEPES, pH 7.3, containing 20 mM MgCl2, at 30°C); Corynebacterium glutamicum [Lindner 2010]
- 0.68 mM for NAD+ (pH 9.0, 30°C); Saccharomyces cerevisiae [Tseng 1979]
- 0.73 mM for ATP (ATP in form of MgATP2-); Arabidopsis thaliana [Turner 2004]
- 0.73 mM for ATP (isoform NADK1, pH 7.9, 25°C); Arabidopsis thaliana [Turner 2004]
- 0.73 mM for ATP (pH 7.9, 25°C); Arabidopsis thaliana [Turner 2004]
- 0.73 mM for ATP (pH and temperature not specified in the publication); Arabidopsis thaliana [Li 2018]
- 0.74 mM for ATP (ATP in form of MgATP2-); Arabidopsis thaliana [Turner 2004]
- 0.74 mM for ATP (isoform NADK2, pH 7.9, 25°C); Arabidopsis thaliana [Turner 2004]
- 0.74 mM for ATP (pH 7.9, 25°C); Arabidopsis thaliana [Turner 2004]
- 0.74 mM for ATP (pH and temperature not specified in the publication); Arabidopsis thaliana [Li 2018]
- 0.9 mM for ATP; Homo sapiens [Williams 1985]
- 0.99 mM for NADP+ (recombinant enzyme, pH and temperature not specified in the publication); Staphylococcus aureus [Prasad 2017]
- 1 mM for ATP (37°C); Azotobacter vinelandii [Chung 1967]
- 1 mM for NAD+; Bacillus subtilis [Garavaglia 2003]
- 1 mM for NAD+ (pH and temperature not specified in the publication); Bacillus subtilis [Li 2018]
- 1 mM for NAD+ (wild-type); Listeria monocytogenes [Poncet-Montange 2007]
- 1.01 mM for NADP+ (wild-type enzyme, pH and temperature not specified in the publication); Staphylococcus aureus [Prasad 2017]
- 1.03 mM for NAD+ (isoenzyme 2); Euglena gracilis [Stephan 2000a]
- 1.07 mM for ATP (mutant enzyme P57S/P117S, at pH 6.0 and 30°C); Corynebacterium glutamicum subsp. lactofermentum [Shi 2012a]
- 1.07 mM for NAD+ (at pH 8.0 and 50°C); Homo sapiens [Ohashi 2011]
- 1.1 mM for NAD+ (in the presence of polyphosphate(20), in 100 mM HEPES, pH 7.3, containing 20 mM MgCl2, at 30°C); Corynebacterium glutamicum [Lindner 2010]
- 1.2 mM for NAD+ (cosubstrate polyphosphate, wild-type, 37°C, pH 8.0); Mycobacterium tuberculosis [Raffaelli 2004]
- 1.2 mM for NAD+ (native enzyme); Gallus gallus [Ji 1984]
- 1.4 mM for NAD+ (cosubstrate polyphosphate, mutant T195A, 37°C, pH 8.0); Mycobacterium tuberculosis [Raffaelli 2004]
- 1.4 mM for NAD+ (wild type enzyme, at pH 7.5 and 30°C); Corynebacterium glutamicum [Shi 2012a]
- 1.41 mM for NAD+ (mutant enzyme P57S/P117S, at pH 6.0 and 30°C); Corynebacterium glutamicum subsp. lactofermentum [Shi 2012a]
- 1.43 mM for NAD+ (pH 7.0, 37°C, cosubstrate ATP, mutant G183R); Micrococcus flavus [Mori 2005b]
- 1.5 mM for NAD+ (enzyme immobilized on CNBr-activated Sepharose 4B); Gallus gallus [Ji 1984]
- 1.54 mM for ITP (pH 8); Pisum sativum [Muto 1983]
- 1.59 mM for NAD+ (in 100 mM Tris-HCl (pH 7.5), at 37°C); Entamoeba histolytica [Jeelani 2013]
- 1.7 mM for ATP (in 100 mM Tris-HCl (pH 8.0), at 37°C); Homo sapiens [Ohashi 2012]
- 1.7 mM for ATP (pH and temperature not specified in the publication); Homo sapiens [Li 2018]
- 1.74 mM for ATP (with NAD+ as cosubstrate, in 100 mM Tris-HCl (pH 7.5), at 37°C); Entamoeba histolytica [Jeelani 2013]
- 1.85 mM for NAD+ (pH 7.0, 37°C, wild-type); Escherichia coli [Mori 2005b]
- 1.86 mM for NAD+ (pH 7.0, 37°C, cosubstrate poly(P)4, mutant G183R); Micrococcus flavus [Mori 2005b]
- 1.92 mM for ATP (30°C, pH 8.0); Sphingomonas sp. [Ochiai 2004]
- 1.92 mM for ATP (pH and temperature not specified in the publication); Sphingomonas sp. [Li 2018]
- 1.95 mM for ATP (wild type enzyme, at pH 7.5 and 30°C); Corynebacterium glutamicum subsp. lactofermentum [Shi 2012a]
- 12 mM for Tetrapolyphosphate (in 100 mM Tris-HCl (pH 8.0), at 37°C); Homo sapiens [Ohashi 2012]
- 14.1 mM for polyphosphate(45) (in 100 mM HEPES, pH 7.3, containing 20 mM MgCl2, at 30°C); Corynebacterium glutamicum [Lindner 2010]
- 17.2 mM for polyphosphate(25) (in 100 mM HEPES, pH 7.3, containing 20 mM MgCl2, at 30°C); Corynebacterium glutamicum [Lindner 2010]
- 18.4 mM for polyphosphate(65) (in 100 mM HEPES, pH 7.3, containing 20 mM MgCl2, at 30°C); Corynebacterium glutamicum [Lindner 2010]
- 2 mM for ATP (pH and temperature not specified in the publication); Escherichia coli [Li 2018]
- 2 mM for NAD+ (pH 7.0, 37°C); Escherichia coli [Kawai 2001]
- 2 mM for NAD+ (pH 7.0, 37°C, mutant R175G); Escherichia coli [Mori 2005b]
- 2 mM for NADH (30°C, pH 8.0); Saccharomyces cerevisiae [Shi 2005]
- 2.1 mM for ATP (mutant D45N); Listeria monocytogenes [Poncet-Montange 2007]
- 2.1 mM for NAD+ (cosubstrate polyphosphate, mutant S199A, 37°C, pH 8.0); Mycobacterium tuberculosis [Raffaelli 2004]
- 2.1 mM for Tetraphosphate (in 100 mM HEPES, pH 7.3, containing 20 mM MgCl2, at 30°C); Corynebacterium glutamicum [Lindner 2010]
- 2.11 mM for NAD+ (mutant enzyme P57S/P117S, at pH 7.5 and 30°C); Corynebacterium glutamicum subsp. lactofermentum [Shi 2012a]
- 2.15 mM for ATP (wild type enzyme, at pH 7.5 and 30°C); Corynebacterium glutamicum [Shi 2012a]
- 2.2 mM for ATP (mutant S199A, 37°C, pH 8.0); Mycobacterium tuberculosis [Raffaelli 2004]
- 2.2 mM for ATP (mutant T195A, 37°C, pH 8.0); Mycobacterium tuberculosis [Raffaelli 2004]
- 2.2 mM for Polyphosphate (mutant S199A, 37°C, pH 8.0); Mycobacterium tuberculosis [Raffaelli 2004]
- 2.2 mM for Polyphosphate (mutant T195A, 37°C, pH 8.0); Mycobacterium tuberculosis [Raffaelli 2004]
- 2.3 mM for ATP (pH 9.0, 30°C); Saccharomyces cerevisiae [Tseng 1979]
- 2.39 mM for NAD+ (pH and temperature not specified in the publication); Arabidopsis thaliana [Li 2018]
- 2.4 mM for Triphosphate (in 100 mM HEPES, pH 7.3, containing 20 mM MgCl2, at 30°C); Corynebacterium glutamicum [Lindner 2010]
- 2.5 mM for ATP (native enzyme); Gallus gallus [Ji 1984]
- 2.5 mM for ATP (pH 7.0, 37°C); Escherichia coli [Kawai 2001]
- 2.5 mM for ATP (wild-type, 37°C, pH 8.0); Mycobacterium tuberculosis [Raffaelli 2004]
- 2.5 mM for NAD+ (pH and temperature not specified in the publication); Escherichia coli [Li 2018]
- 2.5 mM for Polyphosphate (wild-type, 37°C, pH 8.0); Mycobacterium tuberculosis [Raffaelli 2004]
- 2.7 mM for ATP (mutant G208A, 37°C, pH 8.0); Mycobacterium tuberculosis [Raffaelli 2004]
- 2.7 mM for NAD+ (cosubstrate ATP, mutant T195A, 37°C, pH 8.0); Mycobacterium tuberculosis [Raffaelli 2004]
- 2.7 mM for NAD+ (pH 6.8); Bacillus licheniformis [Zerez 1986]
- 2.7 mM for Polyphosphate (mutant G208A, 37°C, pH 8.0); Mycobacterium tuberculosis [Raffaelli 2004]
- 2.8 mM for ATP (wild-type); Listeria monocytogenes [Poncet-Montange 2007]
- 2.86 mM for GTP (pH 8); Pisum sativum [Muto 1983]
- 3 mM for NAD+ (85°C, pH 8.5, 20 mM Mg2+); Methanocaldococcus jannaschii [Kawai 2005]
- 3.1 mM for polyphosphate(75) (in 100 mM HEPES, pH 7.3, containing 20 mM MgCl2, at 30°C); Corynebacterium glutamicum [Lindner 2010]
- 3.3 mM for ATP (30°C); Homo sapiens [Lerner 2001]
- 3.3 mM for ATP (pH and temperature not specified in the publication); Homo sapiens [Li 2018]
- 3.3 mM for NAD+ (cosubstrate ATP, mutant S199A, 37°C, pH 8.0); Mycobacterium tuberculosis [Raffaelli 2004]
- 3.3 mM for NAD+ (cosubstrate ATP, wild-type, 37°C, pH 8.0); Mycobacterium tuberculosis [Raffaelli 2004]
- 3.73 mM for ATP (mutant enzyme P57S/P117S, at pH 7.5 and 30°C); Corynebacterium glutamicum subsp. lactofermentum [Shi 2012a]
- 3.8 mM for NAD+ (cosubstrate polyphosphate, mutant G208A, 37°C, pH 8.0); Mycobacterium tuberculosis [Raffaelli 2004]
- 4.02 mM for NAD+ (wild type enzyme, at pH 7.5 and 30°C); Corynebacterium glutamicum subsp. lactofermentum [Shi 2012a]
- 4.3 mM for ADP (in 100 mM HEPES, pH 7.3, containing 20 mM MgCl2, at 30°C); Corynebacterium glutamicum [Lindner 2010]
- 4.5 mM for ATP (enzyme immobilized on CNBr-activated Sepharose 4B); Gallus gallus [Ji 1984]
- 5.9 mM for polyphosphate(20) (in 100 mM HEPES, pH 7.3, containing 20 mM MgCl2, at 30°C); Corynebacterium glutamicum [Lindner 2010]
- 6.5 mM for NAD+ (cosubstrate ATP, mutant G208A, 37°C, pH 8.0); Mycobacterium tuberculosis [Raffaelli 2004]

References:
[Chung 1967] Chung, A.E. Nicotinamide adenine dinucleotide kinase from Azotobacter vinelandii. I. Purification and properties of the enzyme (1967), J. Biol. Chem., 242, 1182-1186.
[Blomquist 1980] Blomquist, C.H. NAD+ kinase from sea urchin eggs (1980), Methods Enzymol., 66, 101-104.
[Blomquist 1973] Blomquist, C.H. Partial purification and characterization of nicotinamide adenine dinucleotide kinase from sea urchin eggs (1973), J. Biol. Chem., 248, 7044-7048.
[Ji 1984] Ji, X.; Li, H.; Yuan, Z.; Liu, S. Immobilization of NAD kinase (1984), Ann. N. Y. Acad. Sci., 434, 264-266.
[Zerez 1986] Zerez, C.R.; Moul, D.E.; Andreoli, A.J. NAD kinase from Bacillus licheniformis: inhibition by NADP and other properties (1986), Arch. Microbiol., 144, 313-316.
[Orringer 1971] Orringer, B.P.; Chung, A.E. Nicotinamide adenine dinucleotide kinase from Azotobacter vinelandii cells. A possible mechanism for the enzyme reaction (1971), Biochim. Biophys. Acta, 250, 86-91.
[Tseng 1979] Tseng, Y.M.; Harris, B.G.; Jacobson, M.K. Isolation and characterization of yeast nicotinamide adenine dinucleotide kinase (1979), Biochim. Biophys. Acta, 568, 205-214.
[Garavaglia 2003] Garavaglia, S.; Galizzi, A.; Rizzi, M. Allosteric regulation of Bacillus subtilis NAD kinase by quinolinic acid (2003), J. Bacteriol., 185, 4844-4850.
[Kawai 2001] Kawai, S.; Mori, S.; Mukai, T.; Hashimoto, W.; Murata, K. Molecular characterization of Escherichia coli NAD kinase (2001), Eur. J. Biochem., 268, 4359-4365.
[Stephan 2000a] Stephan, C.; Renard, M.; Montrichard, F. Evidence for the existence of two soluble NAD(+) kinase isoenzymes in Euglena gracilis Z (2000), Int. J. Biochem. Cell Biol., 32, 855-863.
[Lerner 2001] Lerner, F.; Niere, M.; Ludwig, A.; Ziegler, M. Structural and functional characterization of human NAD kinase (2001), Biochem. Biophys. Res. Commun., 288, 69-74.
[Delumeau 1998b] Delumeau, O.; Montrichard, F.; Laval-Martin, D.L. NAD+ kinase activity, calmodulin levels during the growth of isolated cells from Lycopersicon pimpinellifolium and kinetic constants of the calmodulin-dependent NAD+ kinase (1998), Plant Sci., 138, 43-52.
[Muto 1983] Muto, S. Kinetic nature of calmodulin-dependent NAD kinase from pea seedlings (1983), Z. Pflanzenphysiol., 109, 385-393.
[Williams 1985] Williams, M.B.; Jones, H.P. Calmodulin-dependent NAD kinase of human neutrophils (1985), Arch. Biochem. Biophys., 237, 80-87.
[Gallais 2001] Gallais, S.; de Crescenzo, M.A.; Laval-Martin, D.L. Characterization of soluble calcium calmodulin-dependent and -independent NAD+ kinases from Avena sativa seeds (2001), Aust. J. Plant Physiol., 28, 363-371.
[Turner 2004] Turner, W.L.; Waller, J.C.; Vanderbeld, B.; Snedden, W.A. Cloning and characterization of two NAD kinases from Arabidopsis. identification of a calmodulin binding isoform (2004), Plant Physiol., 135, 1243-1255.
[Sakuraba 2005] Sakuraba, H.; Kawakami, R.; Ohshima, T. First archaeal inorganic polyphosphate/ATP-dependent NAD kinase, from hyperthermophilic archaeon Pyrococcus horikoshii: cloning, expression, and characterization (2005), Appl. Environ. Microbiol., 71, 4352-4358.
[Raffaelli 2004] Raffaelli, N.; Finaurini, L.; Mazzola, F.; Pucci, L.; Sorci, L.; Amici, A.; Magni, G. Characterization of Mycobacterium tuberculosis NAD kinase: functional analysis of the full-length enzyme by site-directed mutagenesis (2004), Biochemistry, 43, 7610-7617.
[Shi 2005] Shi, F.; Kawai, S.; Mori, S.; Kono, E.; Murata, K. Identification of ATP-NADH kinase isozymes and their contribution to supply of NADP(H) in Saccharomyces cerevisiae (2005), FEBS J., 272, 3337-3349.
[Mata 2003] Mata, R.; Gamboa, A.; Macias, M.; Santillan, S.; Ulloa, M.; Gonzalez Mdel, C. Effect of selected phytotoxins from Guanomyces polythrix on the calmodulin-dependent activity of the enzymes cAMP phosphodiesterase and NAD-kinase (2003), J. Agric. Food Chem., 51, 4559-4562.
[Mori 2005b] Mori, S.; Kawai, S.; Shi, F.; Mikami, B.; Murata, K. Molecular conversion of NAD Kinase to NADH kinase through single amino acid residue substitution (2005), J. Biol. Chem., 280, 24104-24112.
[Ochiai 2004] Ochiai, A.; Mori, S.; Kawai, S.; Murata, K. Overexpression, purification, and characterization of ATP-NAD kinase of Sphingomonas sp. A1 (2004), Protein Expr. Purif., 36, 124-130.
[Kawai 2005] Kawai, S.; Fukuda, C.; Mukai, T.; Murata, K. MJ0917 in archaeon Methanococcus jannaschii is a novel NADP phosphatase/NAD kinase (2005), J. Biol. Chem., 280, 39200-39207.
[Grose 2006] Grose, J.H.; Joss, L.; Velick, S.F.; Roth, J.R. Evidence that feedback inhibition of NAD kinase controls responses to oxidative stress (2006), Proc. Natl. Acad. Sci. USA, 103, 7601-7606.
[Kawai 2008a] Kawai, S.; Murata, K. Structure and function of NAD kinase and NADP phosphatase: key enzymes that regulate the intracellular balance of NAD(H) and NADP(H) (2008), Biosci. Biotechnol. Biochem., 72, 919-930.
[Pollak 2007] Pollak, N.; Niere, M.; Ziegler, M. NAD kinase levels control the NADPH concentration in human cells (2007), J. Biol. Chem., 282, 33562-33571.
[Poncet-Montange 2007] Poncet-Montange, G.; Assairi, L.; Arold, S.; Pochet, S.; Labesse, G. NAD kinases use substrate-assisted catalysis for specific recognition of NAD (2007), J. Biol. Chem., 282, 33925-33934.
[Lindner 2010] Lindner, S.N.; Niederholtmeyer, H.; Schmitz, K.; Schoberth, S.M.; Wendisch, V.F. Polyphosphate/ATP-dependent NAD kinase of Corynebacterium glutamicum: biochemical properties and impact of ppnK overexpression on lysine production (2010), Appl. Microbiol. Biotechnol., 87, 583-593.
[Jeelani 2013] Jeelani, G.; Husain, A.; Sato, D.; Soga, T.; Suematsu, M.; Nozaki, T. Biochemical and functional characterization of novel NADH kinase in the enteric protozoan parasite Entamoeba histolytica (2013), Biochimie, 95, 309-319.
[Shi 2012a] Shi, F.; Huan, X.; Wang, X.; Ning, J. Overexpression of NAD kinases improves the L-isoleucine biosynthesis in Corynebacterium glutamicum ssp. lactofermentum (2012), Enzyme Microb. Technol., 51, 73-80.
[Ohashi 2011] Ohashi, K.; Kawai, S.; Koshimizu, M.; Murata, K. NADPH regulates human NAD kinase, a NADP+-biosynthetic enzyme (2011), Mol. Cell. Biochem., 355, 57-64.
[Ohashi 2012] Ohashi, K.; Kawai, S.; Murata, K. Identification and characterization of a human mitochondrial NAD kinase (2012), Nat. Commun., 3, 1248.
[Gelin 2012] Gelin, M.; Poncet-Montange, G.; Assairi, L.; Morellato, L.; Huteau, V.; Dugue, L.; Dussurget, O.; Pochet, S.; Labesse, G. Screening and in situ synthesis using crystals of a NAD kinase lead to a potent antistaphylococcal compound (2012), Structure, 20, 1107-1117.
[Prasad 2017] Prasad, U.V.; Vasu, D.; Gowtham, R.R.; Pradeep, C.K.; Swarupa, V.; Yeswanth, S.; Choudhary, A.; Sarma, P.V.G.K. Cloning, expression and characterization of NAD kinase from Staphylococcus aureus involved in the formation of NADP(H) a key molecule in the maintaining of redox status and biofilm formation (2017), Adv. Biomed. Res., 6, 97 .
[Paoletti 2016] Paoletti, J.; Assairi, L.; Gelin, M.; Huteau, V.; Nahori, M.A.; Dussurget, O.; Labesse, G.; Pochet, S. 8-Thioalkyl-adenosine derivatives inhibit Listeria monocytogenes NAD kinase through a novel binding mode (2016), Eur. J. Med. Chem., 124, 1041-1056 .
[Li 2018] Li, B.; Wang, X.; Tai, L.; Ma, T.; Shalmani, A.; Liu, W.; Li, W.; Chen, K. NAD kinases Metabolic targets controlling redox co-enzymes and reducing power partitioning in plant stress and development (2018), Front. Plant Sci., 9, 379 .